Cadaverine <=> Lupinine
KEGG reaction R08418

## Equation
Cadaverine <=> Lupinine

## Compounds
Cadaverine (C01672, C5H14N2)
Lupinine (C10773, C10H19NO)

## Substrate-product pairs
Cadaverine / Lupinine (RC02193)

## Pathways
Tropane, piperidine and pyridine alkaloid biosynthesis (map00960)
Biosynthesis of secondary metabolites (map01110)

## Comment
multi-step reaction
incomplete reaction
